Target: INTS11
Organism: Homo sapiens
Identifier: Q5TA45
Protein name: Integrator complex subunit 11

Regulation collected from pathway and interaction resources:
Binding partners, no direction known: INTS9 [HINT, HPRD, IntAct; PMID 28396433, 32647223, 33243860, 33548203, 33961781, 34762484, 36180473, 36869814, 38570683, 15684398]; MDFI [HPRD, SPIKE; PMID 16189514, 16713569]; PLSCR1 [HPRD, SPIKE; PMID 16189514, 16713569]; TRIP13 [HINT, HPRD, SPIKE; PMID 33961781, 16189514]

Intercellular roles and location: intracellular